Organisms with evidence: Gallus gallus, Rattus norvegicus, Homo sapiens
Source: MetaCyc
The source copy stores no step order; order and directions below are inferred from shared metabolites.

Reactions in order:
1. H+ + sulfite + L-cysteine => hydrogen sulfide + L-cysteate (EC 4.4.1.10)
   enzyme: cysteine lyase [Gallus gallus], encoded by LOC418544 (E1BYH8)
2. H+ + L-cysteate => taurine + CO2 (EC 4.1.1.122)
   enzyme: cysteate decarboxylase [Rattus norvegicus], encoded by Csad (Q64611)
3. L-cysteine + H2O <=> L-serine + hydrogen sulfide (EC 4.2.1.22)
   enzyme: L-serine β-synthase [Homo sapiens], encoded by CBS (P35520); cofactors: heme c, pyridoxal 5'-phosphate; activated by S-adenosyl-L-methionine

Genes (3): LOC418544, Csad, CBS

The pathway described above is: taurine biosynthesis III

Identifier: PWY-8359
Pathway class: Taurine Biosynthesis
Expected taxonomic range: Sauropsida
